One subsystem of Genome-scale metabolic model of Staphylococcus epidermidis ATCC 12228 (BioModels MODEL2012220002), a genome-scale metabolic model of Staphylococcus epidermidis ATCC 12228: 14 reactions and 15 genes.

reaction | equation | compartment | EC | gene rule | PMID
Sulfate adenylyltransferase | ATP + H+ + Sulfate → Adenosine 5'-phosphosulfate + Diphosphate | cytosol | 2.7.7.4 | NP_764275.1 or NP_765730.1 | -
O-succinylhomoserine lyase (L-cysteine) | L-Cysteine + O-Succinyl-L-homoserine → L-Cystathionine + H+ + Succinate | cytosol | 2.5.1.48 | NP_765934.1 | -
Cystathionine b-lyase | L-Cystathionine + H2O → L-Homocysteine + Ammonium + Pyruvate | cytosol | 4.4.1.8 | NP_765935.1 | -
Homocysteine S-methyltransferase | S-Adenosyl-L-methionine + L-Homocysteine → S-Adenosyl-L-homocysteine + H+ + L-Methionine | cytosol | 2.1.1.-, 2.1.1.10 | NP_765936.1 | -
5 methyltetrahydropteroyltriglutamate homocysteine S methyltransferase | 5 Methyltetrahydropteroyltri L glutamate C25H36N8O12 + L-Homocysteine ⇌ Tetrahydropteroyltri L glutamate C24H34N8O12 + L-Methionine | cytosol | 2.1.1.14 | NP_765937.1 | -
Methionyl-tRNA synthetase | TRNA(Met) + ATP + L-Methionine → AMP + L-Methionyl-tRNA (Met) + Diphosphate + 3 H+ | cytosol | 6.1.1.10 | NP_765848.1 | -
Methionine synthase | 5-Methyltetrahydrofolate + L-Homocysteine → L-Methionine + 5,6,7,8-Tetrahydrofolate | cytosol | 2.1.1.13 | NP_765936.1 and NP_765937.1 | -
Thioredoxin reductase (NADPH) | H+ + Nicotinamide adenine dinucleotide phosphate - reduced + Oxidized thioredoxin → Nicotinamide adenine dinucleotide phosphate + Reduced thioredoxin | cytosol | 1.6.4.5, 1.8.1.9 | NP_764102.1 or NP_764149.1 or NP_764393.1 or NP_764723.1 or NP_765913.1 | -
5,10-methylenetetrahydrofolate reductase (NADH) | H+ + 5,10-Methylenetetrahydrofolate + Nicotinamide adenine dinucleotide - reduced → 5-Methyltetrahydrofolate + Nicotinamide adenine dinucleotide | cytosol | 1.5.1.20 | NP_765936.1 | -
5 10 methylenetetrahydrofolatereductase  NADPH | H+ + 5,10-Methylenetetrahydrofolate + Nicotinamide adenine dinucleotide phosphate - reduced → 5-Methyltetrahydrofolate + Nicotinamide adenine dinucleotide phosphate | cytosol | 1.5.1.20 | NP_765936.1 | -
2-dehydropantoate formaldehyde-lyase (3-methyl-2-oxobutanoate-forming) | 2-Dehydropantoate ⇌ 3-Methyl-2-oxobutanoate + Formaldehyde | cytosol | 2.1.2.11, 4.1.2.12 | NP_765730.1 | -
SUF [2Fe-2S] regeneration | [2Fe-1S] desulfurated iron-sulfur cluster + ATP + H2O + SufBCD scaffold complex + SufSE with bound sulfur → ADP + H+ + Phosphate + SufBCD with bound [2Fe-2S] cluster + SufSE sulfur acceptor complex | cytosol | - | NP_764161.1 or (NP_764161.1 and NP_764163.1) or (NP_764161.1 and NP_764165.1) or (NP_764161.1 and NP_764163.1 and NP_764165.1) | -
SUF [2Fe-2S] Synthesis II | ATP + Flavin adenine dinucleotide reduced + 2 Fe2+ + H2O + SufBCD with bound [2Fe-2S] cluster + 2 SufSE with bound sulfur → ADP + Flavin adenine dinucleotide oxidized + 5 H+ + Phosphate + SufBCD with two bound [2Fe-2S] clusters + 2 SufSE sulfur acceptor complex | cytosol | - | NP_764161.1 or (NP_764161.1 and NP_764163.1) or (NP_764161.1 and NP_764165.1) or (NP_764161.1 and NP_764163.1 and NP_764165.1) | -
SUF Cysteine desulfuration | L-Cysteine + SufSE sulfur acceptor complex → L-Alanine + SufSE with bound sulfur | cytosol | - | NP_764163.1 | -

Genes: NP_765935.1, NP_765936.1, NP_765937.1, NP_764161.1, NP_764163.1, NP_764165.1, NP_764275.1, NP_765730.1, NP_765934.1, NP_764102.1, NP_764149.1, NP_764393.1, NP_764723.1, NP_765913.1, NP_765848.1

Subsystem: sep00450